A biosynthetic gene cluster
Organism: Thermobifida cellulosilytica TB100 (NCBI taxon 665004)
Biosynthetic class: ribosomal, RiPP (RiPP type Lasso peptide; precursor peptide tceA, core MDEEIYQPPELVELGDAREVTLGAADDDTADMNTAKYY)
Locus: KQ950181.1, positions 609480-613343. Evidence linking the locus to the compound: Heterologous expression [doi:10.1021/jacs.1c05017]
Annotation: completeness complete, quality medium, entry retired (validation failed).

Annotated genes
tceB1 (AC529_16880): cysteine peptidase B1
tceA: precursor

References: doi:10.1021/jacs.1c05017

This cluster makes Cellulonodin-2 (MIBiG BGC0003021).

Compounds
Cellulonodin-2: structure evidence: MS/MS [doi:10.1021/jacs.1c05017]